Organism: Homo sapiens

Regulation collected from pathway and interaction resources:
- AR (Androgen receptor) regulates transcription of [this gene product] [HTRIdb; PMID 20610535]

Intercellular roles and location: intracellular, transmembrane, transmembrane predicted

Target: ASB5
Identifier: Q8WWX0
Protein name: Ankyrin repeat and SOCS box protein 5